Subunit: ERI2
Organism: Homo sapiens

Complexes listed under this subunit:
ERI2 x2 [PDB; PDB:7n8w, PDB:7n8v]